Possible Homo sapiens genes, matched automatically to the figure's text: ELOVL5, ELOVL2, ELOVL3, ELOVL1, ELOVL4

Caption: Pathways of VLC-PUFA biosynthesis. Schematic diagram of in vivo n3 VLC-PUFA biosynthetic pathway mediated by ELOVL4 and other ELO families [modified after Suh and Clandinin ()]. 18:3n3, 20:5n3, or 22:5n3 can be converted to VLC-PUFA through the consecutive enzymatic activities of desaturases and elongases. Although some elongases are specific for a single step, others are nonspecific or multifunctional and act at several steps (e.g., human ELOVL5 and murine ELOVL2) (). We propose that ELOVL4 is essential for elongation of saturated 26:0 to 28:0 and of 26:5n3 to 28:5n3. It is also possible that ELOVL4 is necessary for generating (C30–C38):5n3, because these FAs are formed only in ELOVL4-expressing cells. However, other ELOVL proteins may be responsible for elongations of some of these VLC-PUFA (C30–C38) by using products generated by the ELOVL4 elongase activity. The synthesis of 34:6n3 and 36:6n3 in our study suggests desaturase activity on their shorter chain precursors. However, the specific desaturase(s) involved is not known. Reprinted from Agbaga et al. () with permission from publishers.
Paper: Retinal very long-chain PUFAs: new insights from studies on ELOVL4 protein. Martin-Paul Agbaga, et al. J Lipid Res. 2010 Jul;51(7):1624-1642. PMC2882734, F6
Pathway figure: Pathways of VLC-PUFA biosynthesis
